Organism: Homo sapiens
Type: enzyme
Location: Cytoplasmic
General function: Involved in phosphoric diester hydrolase activity
Domains: PI-PLC-X (PF00388)

Associated metabolites
Phosphatidylinositol-3,4,5-trisphosphate; PI(16:0/16:0); PI(16:0/16:1(9Z)); PI(16:0/16:2(9Z,12Z)); PI(16:0/18:0); PI(16:0/18:1(11Z)); PI(16:0/18:1(9Z)); PI(16:0/18:2(9Z,12Z)); PI(16:0/20:0); PI(16:0/20:2(11Z,14Z)); PI(16:0/20:3(5Z,8Z,11Z)); PI(16:0/20:3(8Z,11Z,14Z)); PI(16:0/20:4(5Z,8Z,11Z,14Z)); PI(16:0/20:4(8Z,11Z,14Z,17Z)); PI(16:0/22:2(13Z,16Z)); PI(16:0/22:3(10Z,13Z,16Z)); PI(16:0/22:4(10Z,13Z,16Z,19Z)); PI(16:0/22:4(7Z,10Z,13Z,16Z)); PI(16:0/22:5(4Z,7Z,10Z,13Z,16Z)); PI(16:0/22:5(7Z,10Z,13Z,16Z,19Z)); PI(16:1(9Z)/16:0); PI(16:1(9Z)/16:1(9Z)); PI(16:1(9Z)/18:0); PI(16:1(9Z)/18:1(11Z)); PI(16:1(9Z)/18:1(9Z)); PI(16:2(9Z,12Z)/16:0); PI(16:2(9Z,12Z)/18:0); PI(16:2(9Z,12Z)/22:3(10Z,13Z,16Z)); PI(18:0/16:0); PI(18:0/16:1(9Z)); PI(18:0/16:2(9Z,12Z)); PI(18:0/18:0); PI(18:0/18:2(9Z,12Z)); PI(18:0/18:3(6Z,9Z,12Z)); PI(18:0/18:3(9Z,12Z,15Z)); PI(18:0/20:2(11Z,14Z)); PI(18:0/20:3(5Z,8Z,11Z)); PI(18:0/20:3(8Z,11Z,14Z)); PI(18:0/20:4(5Z,8Z,11Z,14Z)); PI(18:0/20:4(8Z,11Z,14Z,17Z)); PI(18:0/22:4(10Z,13Z,16Z,19Z)); PI(18:0/22:4(7Z,10Z,13Z,16Z)); PI(18:0/22:5(4Z,7Z,10Z,13Z,16Z)); PI(18:0/22:5(7Z,10Z,13Z,16Z,19Z)); PI(18:0/22:6(4Z,7Z,10Z,13Z,16Z,19Z)); PI(18:1(11Z)/16:0); PI(18:1(11Z)/16:1(9Z)); PI(18:1(11Z)/18:1(11Z)); PI(18:1(11Z)/18:1(9Z)); PI(18:1(11Z)/18:2(9Z,12Z)); PI(18:1(11Z)/18:3(6Z,9Z,12Z)); PI(18:1(11Z)/18:3(9Z,12Z,15Z)); PI(18:1(11Z)/20:1(11Z)); PI(18:1(11Z)/20:3(5Z,8Z,11Z)); PI(18:1(11Z)/20:3(8Z,11Z,14Z)); PI(18:1(11Z)/20:4(5Z,8Z,11Z,14Z)); PI(18:1(11Z)/20:4(8Z,11Z,14Z,17Z)); PI(18:1(9Z)/16:0); PI(18:1(9Z)/16:1(9Z)); PI(18:1(9Z)/18:1(11Z)); PI(18:1(9Z)/18:1(9Z)); PI(18:1(9Z)/18:2(9Z,12Z)); PI(18:1(9Z)/18:3(6Z,9Z,12Z)); PI(18:1(9Z)/18:3(9Z,12Z,15Z)); PI(18:1(9Z)/20:1(11Z)); PI(18:1(9Z)/20:3(5Z,8Z,11Z)); PI(18:1(9Z)/20:3(8Z,11Z,14Z)); PI(18:1(9Z)/20:4(5Z,8Z,11Z,14Z)); PI(18:1(9Z)/20:4(8Z,11Z,14Z,17Z)); PI(18:2(9Z,12Z)/16:0); PI(18:2(9Z,12Z)/18:0); PI(18:2(9Z,12Z)/18:1(11Z)); PI(18:2(9Z,12Z)/18:1(9Z)); PI(18:2(9Z,12Z)/18:2(9Z,12Z)); PI(18:2(9Z,12Z)/20:0); PI(18:2(9Z,12Z)/20:1(11Z)); PI(18:2(9Z,12Z)/20:2(11Z,14Z)); PI(18:2(9Z,12Z)/20:3(5Z,8Z,11Z)); PI(18:2(9Z,12Z)/20:3(8Z,11Z,14Z)); PI(18:2(9Z,12Z)/22:2(13Z,16Z)); PI(18:2(9Z,12Z)/22:3(10Z,13Z,16Z)); PI(18:3(6Z,9Z,12Z)/18:0); PI(18:3(6Z,9Z,12Z)/18:1(11Z)); PI(18:3(6Z,9Z,12Z)/18:1(9Z)); PI(18:3(6Z,9Z,12Z)/22:3(10Z,13Z,16Z)); PI(18:3(9Z,12Z,15Z)/18:0); PI(18:3(9Z,12Z,15Z)/18:1(11Z)); PI(18:3(9Z,12Z,15Z)/18:1(9Z)); PI(18:3(9Z,12Z,15Z)/22:3(10Z,13Z,16Z)); PI(20:0/16:0); PI(20:0/18:2(9Z,12Z)); PI(20:0/20:3(8Z,11Z,14Z)); PI(20:0/20:4(5Z,8Z,11Z,14Z)); PI(20:1(11Z)/18:1(11Z)); PI(20:1(11Z)/18:1(9Z)); PI(20:1(11Z)/18:2(9Z,12Z)); PI(20:1(11Z)/20:4(5Z,8Z,11Z,14Z)); PI(20:1(11Z)/20:4(8Z,11Z,14Z,17Z)); PI(20:2(11Z,14Z)/16:0); PI(20:2(11Z,14Z)/18:0); PI(20:2(11Z,14Z)/18:2(9Z,12Z)); PI(20:2(11Z,14Z)/20:2(11Z,14Z)); PI(20:3(5Z,8Z,11Z)/16:0); PI(20:3(5Z,8Z,11Z)/18:0); PI(20:3(5Z,8Z,11Z)/18:1(11Z)); PI(20:3(5Z,8Z,11Z)/18:1(9Z)); PI(20:3(5Z,8Z,11Z)/18:2(9Z,12Z)); PI(20:3(5Z,8Z,11Z)/20:3(5Z,8Z,11Z)); PI(20:3(5Z,8Z,11Z)/20:3(8Z,11Z,14Z)); PI(20:3(8Z,11Z,14Z)/16:0); PI(20:3(8Z,11Z,14Z)/18:0); PI(20:3(8Z,11Z,14Z)/18:1(11Z)); PI(20:3(8Z,11Z,14Z)/18:1(9Z)); PI(20:3(8Z,11Z,14Z)/18:2(9Z,12Z)); PI(20:3(8Z,11Z,14Z)/20:3(5Z,8Z,11Z)); PI(20:3(8Z,11Z,14Z)/20:3(8Z,11Z,14Z)); PI(20:4(5Z,8Z,11Z,14Z)/16:0); PI(20:4(5Z,8Z,11Z,14Z)/18:0); PI(20:4(5Z,8Z,11Z,14Z)/18:1(11Z)); PI(20:4(5Z,8Z,11Z,14Z)/18:1(9Z)); PI(20:4(5Z,8Z,11Z,14Z)/20:0); PI(20:4(5Z,8Z,11Z,14Z)/20:1(11Z)); PI(20:4(8Z,11Z,14Z,17Z)/16:0); PI(20:4(8Z,11Z,14Z,17Z)/18:0); PI(20:4(8Z,11Z,14Z,17Z)/18:1(11Z)); PI(20:4(8Z,11Z,14Z,17Z)/18:1(9Z)); PI(20:4(8Z,11Z,14Z,17Z)/20:0); PI(20:4(8Z,11Z,14Z,17Z)/20:1(11Z)); PI(22:2(13Z,16Z)/16:0); PI(22:2(13Z,16Z)/18:2(9Z,12Z)); PI(22:3(10Z,13Z,16Z)/16:0); PI(22:3(10Z,13Z,16Z)/16:2(9Z,12Z)); PI(22:3(10Z,13Z,16Z)/18:2(9Z,12Z)); PI(22:3(10Z,13Z,16Z)/18:3(6Z,9Z,12Z)); PI(22:3(10Z,13Z,16Z)/18:3(9Z,12Z,15Z)); PI(22:4(10Z,13Z,16Z,19Z)/16:0); PI(22:4(10Z,13Z,16Z,19Z)/18:0); PI(22:4(7Z,10Z,13Z,16Z)/16:0); PI(22:4(7Z,10Z,13Z,16Z)/18:0); PI(22:5(4Z,7Z,10Z,13Z,16Z)/16:0); PI(22:5(4Z,7Z,10Z,13Z,16Z)/18:0); PI(22:5(7Z,10Z,13Z,16Z,19Z)/16:0); PI(22:5(7Z,10Z,13Z,16Z,19Z)/18:0); PI(22:6(4Z,7Z,10Z,13Z,16Z,19Z)/18:0); PIP(16:0/22:4(10Z,13Z,16Z,19Z)); PIP(16:0/18:0); PIP(16:0/18:1(11Z)); PIP[3'](16:0/18:1(9Z)); PIP(16:0/18:2(9Z,12Z)); PIP(16:0/20:1(11Z)); PIP(16:0/20:2(11Z,14Z)); PIP(16:0/20:3(5Z,8Z,11Z)); PIP(16:0/20:3(8Z,11Z,14Z)); PIP(16:0/20:4(5Z,8Z,11Z,14Z)); PIP(16:0/20:4(8Z,11Z,14Z,17Z)); PIP(16:0/22:2(13Z,16Z)); PIP(16:0/22:4(7Z,10Z,13Z,16Z)); PIP(16:0/22:5(4Z,7Z,10Z,13Z,16Z)); PIP(16:0/22:5(7Z,10Z,13Z,16Z,19Z)); PIP(16:1(9Z)/16:1(9Z)); PIP(16:1(9Z)/18:0); PIP(16:1(9Z)/18:1(11Z)); PIP(16:1(9Z)/18:1(9Z)); PIP(16:2(9Z,12Z)/16:0); PIP(16:2(9Z,12Z)/18:0); PIP(16:2(9Z,12Z)/22:3(10Z,13Z,16Z)); PIP(18:0/16:0); PIP(18:0/16:1(9Z)); PIP(18:0/16:2(9Z,12Z)); PIP(18:0/18:1(11Z)); PIP(18:0/18:1(9Z)); PIP(18:0/18:2(9Z,12Z)); PIP(18:0/18:3(6Z,9Z,12Z)); PIP(18:0/18:3(9Z,12Z,15Z)); PIP(18:0/20:3(5Z,8Z,11Z)); PIP(18:0/20:3(8Z,11Z,14Z)); PIP(18:0/20:4(5Z,8Z,11Z,14Z)); PIP(18:0/20:4(8Z,11Z,14Z,17Z)); PIP(18:1(11Z)/16:0); PIP(18:1(11Z)/16:1(9Z)); PIP(18:1(11Z)/18:0); PIP(18:1(11Z)/18:1(11Z)); PIP(18:1(11Z)/18:1(9Z)); PIP(18:1(11Z)/18:2(9Z,12Z)); PIP(18:1(11Z)/18:3(6Z,9Z,12Z)); PIP(18:1(11Z)/20:3(5Z,8Z,11Z)); PIP(18:1(11Z)/20:3(8Z,11Z,14Z)); PIP(18:1(11Z)/20:4(5Z,8Z,11Z,14Z)); PIP(18:1(11Z)/20:4(8Z,11Z,14Z,17Z)); PIP(18:1(15Z)/20:1(11Z)); PIP(18:1(9Z)/16:0); PIP(18:1(9Z)/16:1(9Z)); PIP(18:1(9Z)/18:0); PIP(18:1(9Z)/18:1(11Z)); PIP(18:1(9Z)/18:1(9Z)); PIP(18:1(9Z)/18:2(9Z,12Z)); PIP(18:1(9Z)/20:1(11Z)); PIP(18:1(9Z)/20:3(5Z,8Z,11Z)); PIP(18:1(9Z)/20:3(8Z,11Z,14Z)); PIP(18:1(9Z)/20:4(5Z,8Z,11Z,14Z)); PIP(18:1(9Z)/20:4(8Z,11Z,14Z,17Z)); PIP(18:1(9Z)/18:3(6Z,9Z,12Z)); PIP(18:2(9Z,12Z)/16:0); PIP(18:2(9Z,12Z)/18:0); PIP(18:2(9Z,12Z)/18:1(11Z)); PIP(18:2(9Z,12Z)/18:1(9Z)); PIP(18:2(9Z,12Z)/18:2(9Z,12Z)); PIP(18:2(9Z,12Z)/20:0); PIP(18:2(9Z,12Z)/20:1(11Z)); PIP(18:2(9Z,12Z)/20:2(11Z,14Z)); PIP(18:2(9Z,12Z)/20:3(5Z,8Z,11Z)); PIP(18:2(9Z,12Z)/20:3(8Z,11Z,14Z)); PIP(18:3(6Z,9Z,12Z)/18:0); PIP(18:3(6Z,9Z,12Z)/18:1(11Z)); PIP(18:3(6Z,9Z,12Z)/18:1(9Z)); PIP(18:3(9Z,12Z,15Z)/18:0); PIP(20:0/18:2(9Z,12Z)); PIP(20:1(11Z)/16:0); PIP(20:1(11Z)/18:1(11Z)); PIP(20:1(11Z)/18:1(9Z)); PIP(20:1(11Z)/18:2(9Z,12Z)); PIP(20:2(11Z,14Z)/18:0); PIP(20:2(11Z,14Z)/16:0); PIP(20:2(11Z,14Z)/18:2(9Z,12Z)); PIP(20:3(5Z,8Z,11Z)/16:0); PIP(20:3(5Z,8Z,11Z)/18:0); PIP(20:3(5Z,8Z,11Z)/18:1(11Z)); PIP(20:3(5Z,8Z,11Z)/18:1(9Z)); PIP(20:3(5Z,8Z,11Z)/18:2(9Z,12Z)); PIP(20:3(8Z,11Z,14Z)/16:0); PIP(20:3(8Z,11Z,14Z)/18:0); PIP(20:3(8Z,11Z,14Z)/18:1(11Z)); PIP(20:3(8Z,11Z,14Z)/18:1(9Z)); PIP(20:3(8Z,11Z,14Z)/18:2(9Z,12Z)); PIP(20:4(5Z,8Z,11Z,14Z)/16:0); PIP(20:4(5Z,8Z,11Z,14Z)/18:0); PIP(20:4(5Z,8Z,11Z,14Z)/18:1(11Z)); PIP(20:4(5Z,8Z,11Z,14Z)/18:1(9Z)); PIP(20:4(8Z,11Z,14Z,17Z)/16:0); PIP(20:4(8Z,11Z,14Z,17Z)/18:0); PIP(20:4(8Z,11Z,14Z,17Z)/18:1(11Z)); PIP(20:4(8Z,11Z,14Z,17Z)/18:1(9Z)); PIP(22:2(13Z,16Z)/16:0); PIP(22:3(10Z,13Z,16Z)/16:2(9Z,12Z)); PIP(22:4(10Z,13Z,16Z,19Z)/16:0); PIP(22:4(7Z,10Z,13Z,16Z)/16:0); PIP(22:5(4Z,7Z,10Z,13Z,16Z)/16:0); PIP(22:5(7Z,10Z,13Z,16Z,19Z)/16:0); PIP2(16:0/16:0); PIP2(16:0/16:1(9Z)); PIP2(16:0/16:2(9Z,12Z)); PIP2(16:0/18:0); PIP2(16:0/18:1(11Z)); PIP2(16:0/18:1(9Z)); PIP2(16:0/18:2(9Z,12Z)); PIP2(16:0/20:1(11Z)); PIP2(16:0/20:2(11Z,14Z)); PIP2(16:0/20:3(5Z,8Z,11Z)); PIP2(16:0/20:3(8Z,11Z,14Z)); PIP2(16:0/20:4(5Z,8Z,11Z,14Z)); PIP2(16:0/20:4(8Z,11Z,14Z,17Z)); PIP2(16:0/22:2(13Z,16Z)); PIP2(16:0/22:3(10Z,13Z,16Z)); PIP2(16:0/22:4(10Z,13Z,16Z,19Z)); PIP2(16:0/22:4(7Z,10Z,13Z,16Z)); PIP2(16:0/22:5(4Z,7Z,10Z,13Z,16Z)); PIP2(16:0/22:5(7Z,10Z,13Z,16Z,19Z)); PIP2(16:1(9Z)/16:0); PIP2(16:1(9Z)/16:1(9Z)); PIP2(16:1(9Z)/18:0); PIP2(16:1(9Z)/18:1(11Z)); PIP2(16:1(9Z)/18:1(9Z)); PIP2(16:2(9Z,12Z)/16:0); PIP2(16:2(9Z,12Z)/18:0); PIP2(16:2(9Z,12Z)/22:3(10Z,13Z,16Z)); PIP2(18:0/16:0); PIP2(18:0/16:1(9Z)); PIP2(18:0/16:2(9Z,12Z)); PIP2(18:0/18:1(11Z)); PIP2(18:0/18:1(9Z)); PIP2(18:0/18:2(9Z,12Z)); PIP2(18:0/18:3(6Z,9Z,12Z)); PIP2(18:0/18:3(9Z,12Z,15Z)); PIP2(18:0/20:2(11Z,14Z)); PIP2(18:0/20:3(5Z,8Z,11Z)); PIP2(18:0/20:3(8Z,11Z,14Z)); PIP2(18:0/20:4(5Z,8Z,11Z,14Z)); PIP2(18:0/20:4(8Z,11Z,14Z,17Z)); PIP2(18:1(11Z)/16:0); PIP2(18:1(11Z)/16:1(9Z)); PIP2(18:1(11Z)/18:0); PIP2(18:1(11Z)/18:1(11Z)); PIP2(18:1(11Z)/18:1(9Z)); PIP2(18:1(11Z)/18:2(9Z,12Z)); PIP2(18:1(11Z)/18:3(6Z,9Z,12Z)); PIP2(18:1(11Z)/18:3(9Z,12Z,15Z)); PIP2(18:1(11Z)/20:1(11Z)); PIP2(18:1(11Z)/20:3(5Z,8Z,11Z)); PIP2(18:1(11Z)/20:3(8Z,11Z,14Z)); PIP2(18:1(11Z)/20:4(5Z,8Z,11Z,14Z)); PIP2(18:1(11Z)/20:4(8Z,11Z,14Z,17Z)); PIP2(18:1(9Z)/16:0); PIP2(18:1(9Z)/16:1(9Z)); PIP2(18:1(9Z)/18:0); PIP2(18:1(9Z)/18:1(11Z)); PIP2(18:1(9Z)/18:1(9Z)); PIP2(18:1(9Z)/18:2(9Z,12Z)); PIP2(18:1(9Z)/18:3(6Z,9Z,12Z)); PIP2(18:1(9Z)/18:3(9Z,12Z,15Z)); PIP2(18:1(9Z)/20:1(11Z)); PIP2(18:1(9Z)/20:3(5Z,8Z,11Z)); PIP2(18:1(9Z)/20:3(8Z,11Z,14Z)); PIP2(18:1(9Z)/20:4(5Z,8Z,11Z,14Z)); PIP2(18:1(9Z)/20:4(8Z,11Z,14Z,17Z)); PIP2(18:2(9Z,12Z)/16:0); PIP2(18:2(9Z,12Z)/18:0); PIP2(18:2(9Z,12Z)/18:1(11Z)); PIP2(18:2(9Z,12Z)/18:1(9Z)); PIP2(18:2(9Z,12Z)/18:2(9Z,12Z)); PIP2(18:2(9Z,12Z)/20:0); PIP2(18:2(9Z,12Z)/20:1(11Z)); PIP2(18:2(9Z,12Z)/20:2(11Z,14Z)); PIP2(18:2(9Z,12Z)/20:3(5Z,8Z,11Z)); PIP2(18:2(9Z,12Z)/20:3(8Z,11Z,14Z)); PIP2(18:3(6Z,9Z,12Z)/18:0); PIP2(18:3(6Z,9Z,12Z)/18:1(11Z)); PIP2(18:3(6Z,9Z,12Z)/18:1(9Z)); PIP2(18:3(9Z,12Z,15Z)/18:0); PIP2(18:3(9Z,12Z,15Z)/18:1(11Z)); PIP2(18:3(9Z,12Z,15Z)/18:1(9Z)); PIP2(20:0/18:2(9Z,12Z)); PIP2(20:1(11Z)/16:0); PIP2(20:1(11Z)/18:1(11Z)); PIP2(20:1(11Z)/18:1(9Z)); PIP2(20:1(11Z)/18:2(9Z,12Z)); PIP2(20:2(11Z,14Z)/16:0); PIP2(20:2(11Z,14Z)/18:0); PIP2(20:2(11Z,14Z)/18:2(9Z,12Z)); PIP2(20:3(5Z,8Z,11Z)/16:0); PIP2(20:3(5Z,8Z,11Z)/18:0); PIP2(20:3(5Z,8Z,11Z)/18:1(11Z)); PIP2(20:3(5Z,8Z,11Z)/18:1(9Z)); PIP2(20:3(5Z,8Z,11Z)/18:2(9Z,12Z)); PIP2(20:3(8Z,11Z,14Z)/16:0); PIP2(20:3(8Z,11Z,14Z)/18:0); PIP2(20:3(8Z,11Z,14Z)/18:1(11Z)); PIP2(20:3(8Z,11Z,14Z)/18:1(9Z)); PIP2(20:3(8Z,11Z,14Z)/18:2(9Z,12Z)); PIP2(20:4(5Z,8Z,11Z,14Z)/16:0); PIP2(20:4(5Z,8Z,11Z,14Z)/18:0); PIP2(20:4(5Z,8Z,11Z,14Z)/18:1(11Z)); PIP2(20:4(5Z,8Z,11Z,14Z)/18:1(9Z)); PIP2(20:4(8Z,11Z,14Z,17Z)/16:0); PIP2(20:4(8Z,11Z,14Z,17Z)/18:0); PIP2(20:4(8Z,11Z,14Z,17Z)/18:1(11Z)); PIP2(20:4(8Z,11Z,14Z,17Z)/18:1(9Z)); PIP2(22:2(13Z,16Z)/16:0); PIP2(22:3(10Z,13Z,16Z)/16:0); PIP2(22:3(10Z,13Z,16Z)/16:2(9Z,12Z)); PIP2(22:4(10Z,13Z,16Z,19Z)/16:0); PIP2(22:4(7Z,10Z,13Z,16Z)/16:0); PIP2(22:5(4Z,7Z,10Z,13Z,16Z)/16:0); PIP2(22:5(7Z,10Z,13Z,16Z,19Z)/16:0); PIP3(16:0/16:0); PIP3(16:0/16:1(9Z)); PIP3(16:0/18:1(11Z)); PIP3(16:0/18:1(9Z)); PIP3(18:0/16:1(9Z)); PIP3(18:0/18:1(11Z)); PIP3(18:0/18:1(9Z)); PIP3(18:1(11Z)/18:1(11Z)); PIP3(18:1(11Z)/18:1(9Z)); PIP3(18:1(11Z)/20:3(5Z,8Z,11Z)); PIP3(18:1(11Z)/20:3(8Z,11Z,14Z)); PIP3(18:1(9Z)/18:1(11Z)); PIP3(18:1(9Z)/18:1(9Z)); PIP3(18:1(9Z)/20:3(5Z,8Z,11Z)); PIP3(18:1(9Z)/20:3(8Z,11Z,14Z)); PIP3(18:2(9Z,12Z)/20:1(11Z))

Gene Ontology
Function: phospholipase c activity; phosphoric diester hydrolase activity; phosphoric ester hydrolase activity; hydrolase activity; catalytic activity; lipase activity; phospholipase activity; hydrolase activity, acting on ester bonds
Process: metabolic process; primary metabolic process; lipid metabolic process; signaling pathway; signaling; intracellular signaling pathway

References
PMID 14702039, PMID 15489334, PMID 15772651, PMID 12815422

Protein: PI-PLC X domain-containing protein 1 (gene PLCXD1, UniProt Q9NUJ7, HMDBP07340)